# INPP5E-RPGR complex

Organism: Homo sapiens
Source: CORUM
Cell line: HEK293T cells
Purification: coimmunoprecipitation
Reference: PMID 33808286

The human RPGR gene consists of at least 22 exons encoding three major transcript isoforms: RPGR-ex1-19, RPGR-skip14/15, and RPGR-ORF15. RPGR-ex1-19 is the widely expressed full-length isoform of RPGR which includes all exons from 1 through 19, whereas RPGR-skip14/15 is generated by the alternative splicing of exons 14 and 15. Notably, skipping of exons 14 and 15 during splicing leads to an in-frame deletion in RPGR transcripts. In contrast to the full-length isoform RPGR-ex1-19, the isoform RPGR-skip14/15 does not form a complex with INPP5E.

Subunits (2):
- INPP5E (inositol polyphosphate-5-phosphatase E): Phosphatidylinositol polyphosphate 5-phosphatase type IV
- RPGR (retinitis pigmentosa GTPase regulator): X-linked retinitis pigmentosa GTPase regulator

Functions: cilium; visual perception
